EC 4.4.1.5: lactoylglutathione lyase (BRENDA) (part 5 of 9)
Reaction: (R)-S-lactoylglutathione = glutathione + 2-oxopropanal
kcat in Escherichia coli: 338 s-1 for glutathione-methylglyoxal hemithioacetal [Clugston 1998]; 1.5 s-1 for glutathione-methylglyoxal hemithioacetal (in the presence of Fe2+) [Clugston 2004]; 8 s-1 for glutathione-methylglyoxal hemithioacetal (in the presence of Mn2+) [Clugston 2004]; 21.4 s-1 for glutathione-methylglyoxal hemithioacetal (in the presence of Cd2+) [Clugston 2004]; 55.7 s-1 for glutathione-methylglyoxal hemithioacetal (in the presence of Fe2+) [Clugston 2004]; 60.2 s-1 for glutathione-methylglyoxal hemithioacetal (in the presence of Mn2+) [Clugston 2004]; 106 s-1 for glutathione-methylglyoxal hemithioacetal (in the presence of Co+) [Clugston 2004]; 338 s-1 for glutathione-methylglyoxal hemithioacetal (in the presence of Ni2+) [Clugston 2004]; the turnover number with Cd2+ is 21 s [Sukdeo 2008]; the turnover number with Co2+ is 106 s [Sukdeo 2008]; the turnover number with Fe2+ is 56 s [Sukdeo 2008]; the turnover number with Mn2+ is 60 s [Sukdeo 2008]; the turnover number with Ni2+ is 338 s [Sukdeo 2008]
Localisation in Escherichia coli: cytosol [Sukdeo 2008]
Variants in Escherichia coli: H5Q (active in the presence of both Ni2+ and Zn2+) [Clugston 2004]; H74Q (the native His74 metal ligand substituted with a Gln residue, maintains a homodimeric quaternary structure in solution as does the wild-type enzyme) [Su 2008]
Subunits in Escherichia coli: dimer [Deswal 1998]; dimer (2 * 14990, SDS-PAGE) [Clugston 1998]; dimer (2 * 14919, electrospray mass spectrometry) [Clugston 1998]; homodimer (the homodimeric GlxI of Escherichia coli consists of two identical polypeptide chains with one tryptophan on each chain on position 61, with two symmetrical active sites where one metal ion has been observed in each individual active site. One active site binds to the Ni2+ ion, and the other active site is observed to be more selelective for a potent inhibitor) [Su 2008]; dimer (gly1) [Sukdeo 2008]; homodimer (GlxI, containing activating metals all have two water molecules bound to the active site metal along with four protein side chains making up the homodimer of the enzyme: His5 A-subunit, Glu56 A-subunit, His74 B-subunit, Glu122 B-subunit. The inactive Zn2+-bound enzyme has the same four protein side chains bound to the metal, but only one water molecule is coordinated to the Zn2+) [Sukdeo 2008]; homodimer (crystal structure overview) [Honek 2014]
Molecular weight in Escherichia coli: 34000 Da [vander Jagt 1989]; 14919 Da (2 * 14919, electrospray mass spectrometry) [Clugston 1998]; 14990 Da (2 * 14990, SDS-PAGE) [Clugston 1998]; 30000 Da (gel filtration) [Clugston 1998]
Crystal structure in Escherichia coli: crystallization of apo GlxI and GlxI complexed with Ni2+ Co2+, Cd2+, Zn2+, and seleno-L-methionine-Ni2+ by vapor diffusion in hanging drops, 0.005 ml protein solution at 12-37 mg/ml is mixed with an equal volume of well solution containing 5-10% polyethylene glycol 1000 and 5-10% polyethylene glycol 8000, crystals diffract to 1.5-2.5 A, Zn2+-GlxI complex has trigonal bipyramidal instead of octhedral coordination with Ni2+, Co2+ and Cd2+ and is inactive [He 2000]; the homodimeric GlxI of Escherichia coli consists of two identical polypeptide chains with one tryptophan on each chain on position 61, with two symmetrical active sites wehre one metal ion has been observed in each individual active site. One active site binds to the Ni2+ ion, and the other active site is observed to be more selelective for a potent inhibitor [Su 2008]; a comparison of the X-ray structures of the Escherichia coli GlxI reconstituted with Zn2+ (inactive) and with the activating metals Co2+, Cd2+, Ni2+ reveals that all activating metals have an octahedral environment, but the Zn2+-bound form of the enzyme results in antrigonal bipyramidal five-coordinate environment around the metal. GlxI, containing activating metals all have two water molecules bound to the active site metal along with four protein side chains making up the homodimer of the enzyme: His5 A-subunit, Glu56 A-subunit, His74 B-subunit, Glu122 B-subunit. The inactive Zn2+-bound enzyme has the same four protein side chains bound to the metal, but only one water molecule is coordinated to the Zn2+ [Sukdeo 2008]
Cloning in Escherichia coli: expression in Escherichia coli [Clugston 2004]; overexpressed in Escherichia coli BL21 (DE3), purified [Su 2008]; recombinant overproduction of gly1 in Escherichia coli in the presence of Ni2+ in the growth medium results in the formation of active enzyme, overproduction of in the presence of Zn2+ in the growth medium results in the formation of inactive enzyme [Sukdeo 2008]
Purification in Escherichia coli: wild-type and rebombinant protein [Su 2008]
Names used in Escherichia coli: glyoxalase I [Creighton 2001, Clugston 2004, He 2000, Su 2008, Sukdeo 2008, Honek 2014]; GLXI [Clugston 2004, He 2000, Su 2008, Sukdeo 2008, Honek 2014]; Glo1 [Honek 2014]; GloA [Honek 2014]; S-D-lactoylglutathione methylglyoxal lyase (isomerizing) [Honek 2014]

Protein in Plasmodium falciparum: glxI (Q71KM3) [Iozef 2003]; active cytosolic glyoxalase 1, inactive glyoxalase 1-like protein [Akoachere 2005]; studied in [Deponte 2007, Sukdeo 2008, Urscher 2010, Deponte 2014, Honek 2014]
Natural substrates and products in Plasmodium falciparum: glutathione-glyoxal hemithioacetal -> ? [Iozef 2003]; glutathione-methylglyoxal hemithioacetal -> (R)-S-lactoylglutathione (glutathione-methylglyoxal hemithioacetal is formed non-enzymatically from methylglyoxal and glutathione) [Iozef 2003]; methylglyoxal + glutathione <=> (R)-S-lactoylglutathione (first step in the glyoxalase system, detoxification of methylglyoxal) [Sukdeo 2008]; the glyoxalase system is an ubiquitous pathway for the detoxification of highly reactive ketoaldehydes [Sukdeo 2008]; methylglyoxal + glutathione -> (R)-S-lactoylglutathione [Urscher 2010]; glutathione + methylglyoxal -> (R)-S-lactoylglutathione [Deponte 2014, Honek 2014]
Substrates and products in Plasmodium falciparum: (R)-S-lactoylglutathione <=> glutathione + methylglyoxal [Akoachere 2005]; glutathione + methylglyoxal -> S-D-lactoylglutathione [Deponte 2007]; glutathione + methylglyoxal -> (R)-S-lactoylglutathione (cytosolic isozyme Glo1 is functional, but the recombinant Glo1-like protein is inactive in a standard enzyme assay) [Deponte 2014]; glutathione + methylglyoxal -> (R)-S-lactoylglutathione (the reverse reaction from the hemithioacetate intermediate proceeds non-enzymatically) [Honek 2014]
Cofactors in Plasmodium falciparum: glutathione [Urscher 2010]
Metals and ions in Plasmodium falciparum: Ni2+ (2.9fold increase in activity at 0.25 mM) [Iozef 2003]; Zn2+ (2.7fold increase in activity at 0.25 mM) [Iozef 2003]; Zn2+ (addition of ZnSO4 during the overexpression results in increased catalytic activity and a decreased Km value) [Akoachere 2005]; Zn2+ (activation of glxI) [Sukdeo 2008]
Activators (+) in Plasmodium falciparum: Zn2+ (activates) [Sukdeo 2008]
Inhibitors (-) in Plasmodium falciparum: methylglutathione [Iozef 2003]; S-nitrosoglutathione [Iozef 2003]; S-p-nitrosobenzylglutathione [Iozef 2003]; S-(N-hydroxy-N-bromophenylcarbamoyl)gluthatione (IC50 0.06 microM) [Akoachere 2005]; S-(N-hydroxy-N-chlorophenylcarbamoyl)gluthatione (IC50 0.11 microM) [Akoachere 2005]; S-(N-hydroxy-N-phenylcarbamoyl)gluthatione (IC50 10 microM) [Akoachere 2005]; S-hexylglutathione (slows degradation of the wild-type enzyme and mutant E161Q/E345Q in comparison with uncomplexed protein) [Deponte 2007]; curcumin [Urscher 2010]; methyl gerfelin [Urscher 2010]; tight-binding inhibitors are very potent against the recombinant enzyme [Deponte 2014]
Ki in Plasmodium falciparum: 0.06 mM for S-p-nitrosobenzylglutathione [Iozef 2003]; 0.17 mM for methylglutathione [Iozef 2003]; 0.19 mM for S-p-nitrosobenzylglutathione [Iozef 2003]; 0.00006 mM for S-(N-hydroxy-N-bromophenylcarbamoyl)gluthatione [Akoachere 2005]; 0.00008 mM for S-(N-hydroxy-N-chlorophenylcarbamoyl)gluthatione [Akoachere 2005]
IC50 in Plasmodium falciparum: 0.00006 mM for S-(N-hydroxy-N-bromophenylcarbamoyl)gluthatione (IC50 0.06 microM) [Akoachere 2005]; 0.00011 mM for S-(N-hydroxy-N-chlorophenylcarbamoyl)gluthatione (IC50 0.11 microM) [Akoachere 2005]; 0.01 mM for S-(N-hydroxy-N-phenylcarbamoyl)gluthatione (IC50 10 microM) [Akoachere 2005]
KM in Plasmodium falciparum: 0.077 mM for glutathione-methylglyoxal hemithioacetal [Iozef 2003]; 0.58 mM for glutathione-glyoxal hemithioacetal [Iozef 2003]; 0.028 mM for (R)-S-lactoylglutathione (30°C, pH 7.0) [Akoachere 2005]; the monomeric enzyme has two different active sites with similar kcat values, but distinct Km values [Deponte 2014]
kcat in Plasmodium falciparum: 66.7 s-1 for glutathione-methylglyoxal hemithioacetal [Iozef 2003]; the monomeric enzyme has two different active sites with similar kcat values, but distinct Km values [Deponte 2014]
Specific activity in Plasmodium falciparum: 90 µmol/min/mg [Iozef 2003]; 150 µmol/min/mg (30°C, pH 7.0) [Akoachere 2005]
Function in Plasmodium falciparum: evolution (regarding the quaternary structure, the monomeric enzyme probably resulted from a second gene-duplication event in the course of evolution) [Deponte 2014]; metabolism (the enzyme acts in a glyoxalase detoxification system with glyoxalase 2 and glutathione) [Deponte 2014]; metabolism (the enzyme acts in a system with glyoxalase 2 and glutathione. The allosteric regulation of the high-activity and the high-affinity conformation of the enzyme might be an adaptation to altered methylglyoxal fluxes) [Deponte 2014]; physiological function (malaria parasites are expected to require a functional glyoxalase system to prevent the potentially toxic accumulation of methylglyoxal and advanced glycation end-products) [Deponte 2014]
Localisation in Plasmodium falciparum: cytosol [Akoachere 2005, Sukdeo 2008, Urscher 2010, Deponte 2014]; mitochondrion [Sukdeo 2008]; apicoplast [Deponte 2014]; the parasite genome encodes 2 glyoxalases I, a cytosolic isoform, and a Glo1-like protein that localizes to the apicoplast [Deponte 2014]
Variants in Plasmodium falciparum: E161Q (maximum catalytic efficiency is 60% of the wild-type enzyme) [Deponte 2007]; E161Q/E272Q (maximum catalytic efficiency is 60% of the wild-type enzyme) [Deponte 2007]; E161Q/E345Q (almost completely inactivated) [Deponte 2007]; E161Q/R186/E272Q (kinetics are biphasic) [Deponte 2007]; E272Q (maximum catalytic efficiency is 60% of the wild-type enzyme) [Deponte 2007]; E345Q (kinetics are biphasic, maximum catalytic efficiency is 7% of the wild-type enzyme, sensitive to pH values less than 6.5) [Deponte 2007]; E91Q (maximum catalytic efficiency is 7% of the wild-type enzyme, sensitive to pH values less than 6.5) [Deponte 2007]; E91Q/E345Q (maximum catalytic efficiency is 7% of the wild-type enzyme) [Deponte 2007]; R22E (decreased substrate affinity) [Deponte 2007]; R22E/E91Q/E345Q (kinetics are monophasic, substrate binding at the high-affinity binding site A is abrogated, the mutant seems to be trapped in the conformation that predominates at lower substrate concentrations) [Deponte 2007]
Subunits in Plasmodium falciparum: monomer (1 * 43600, SDS-PAGE, recombinant His-tagged PfGlx I) [Iozef 2003]; monomer (gel filtration) [Deponte 2007]; enzyme is composed of a single polypeptide chain containing two active sites. It has been shown that there is a allosteric coupling between the two active sites [Sukdeo 2008]; monomer (the monomeric enzyme has two different active sites with similar kcat values, but distinct Km values. Both active sites adopt two discrete conformations and are allosterically coupled in a substrate concentration-dependent manner) [Deponte 2014]
Molecular weight in Plasmodium falciparum: 42300 Da (gel filtration) [Iozef 2003]; 43600 Da (1 * 43600, SDS-PAGE, recombinant His-tagged PfGlx I) [Iozef 2003]; 35840 Da (calculated from amino acid sequence) [Akoachere 2005]
pH optimum in Plasmodium falciparum: 7.8 [Iozef 2003]; has a very broad pH optimum with two small local maxima at pH 7.0 and 7.5 and a third local maximum at pH 5.8 [Deponte 2007]
pI in Plasmodium falciparum: 8.59 (calculated) [Akoachere 2005]
Cloning in Plasmodium falciparum: expression in Escherichia coli [Iozef 2003, Akoachere 2005]; pQE30 constructs of the wild-type and mutants expressed in Escherichia coli strain M15 [Deponte 2007]
Purification in Plasmodium falciparum: by gel filtration [Deponte 2007]
Application in Plasmodium falciparum: GloI has two functional active sites with similar catalytic activities and pH profiles but different substrate affinities. Glu91/Glu272 and Glu345/Glu161 are isofunctional to Glu99 and Glu172 in human GloI, respectively. As a consequence, Glu91 and Glu345 are part of active site A between the N- and C-terminal domains, and Glu272 and Glu161 form active site B between the intermediate domains. Both active sites are able to adopt two different conformations and are allosterically coupled [Deponte 2007]; drug development (the enzyme is a promising drug target, since the functional monomeric Glo1 from Plasmodium falciparum differs significantly from its human homologue) [Deponte 2014]
Names used in Plasmodium falciparum: glyoxalase I [Iozef 2003, Deponte 2007, Sukdeo 2008, Urscher 2010, Deponte 2014, Honek 2014]; PfGlx I [Iozef 2003]; Glo1 [Akoachere 2005, Deponte 2014, Honek 2014]; GloI [Deponte 2007, Urscher 2010]; GLXI [Sukdeo 2008, Honek 2014]; GloA [Honek 2014]; S-D-lactoylglutathione methylglyoxal lyase (isomerizing) [Honek 2014]

Protein in Leishmania major: studied in [Ariza 2005, Sukdeo 2008, Greig 2009, Deponte 2014, Honek 2014]; Q68RJ8 (Friedlin A1 clone) [Vickers 2004]; Q68RJ8 [Ariza 2006]
Reaction and mechanism in Leishmania major: (R)-S-lactoylglutathione = glutathione + 2-oxopropanal (comparative study of methylgloxal metabolism in trypanosomatids: Trypanosoma brucei, Trypanosoma cruzi und Leishmania major. Trypanosoma brucei lacks GLO1 activity. Overexpression of GLO1 from Trypanosoma cruzi in Trypanosoma brucei results in restoration of the glyoxalase system resulting in an increased resistance to methylglyoxal and increased conversion of methylglyoxal to D-lactate, demonstratong that glyoxalase II (GLO2, EC 3.1.2.6) is functional in vivo) [Greig 2009]
Natural substrates and products in Leishmania major: trypanothione + methylglyoxal -> 5,5'-bi((R)-lactoyl)trypanothione [Deponte 2014, Honek 2014]
Substrates and products in Leishmania major: (R)-S-lactoylglutathione -> glutathione + methylglyoxal [Vickers 2004]; S-D-lactoyltrypanothione -> methylglyoxal + reduced trypanothione [Vickers 2004]; S-mandoylglutathione -> glutathione + phenylglyoxal [Vickers 2004]; S-mandoyltrypanothione -> phenylglyoxal + trypanothione [Vickers 2004]; glutathione + methylglyoxal -> S-D-lactoylglutathione (very poor substrate, specificity constant 280fold lower than of the N1-glutathionylspermidine) [Ariza 2006]; glutathione ethyl ester + methylglyoxal -> S-lactoylglutathionyl ethyl ester [Ariza 2006]; glutathione isopropyl ester + methylglyoxal -> S-lactoylglutathionyl isopropyl ester [Ariza 2006]; N1-glutathionylspermidine + methylglyoxal -> ? [Ariza 2006]; trypanothione + methylglyoxal -> S,S'-bis((R)-lactoyl)trypanothione [Ariza 2006]; methylglyoxal + glutathione -> S-((R)-lactoyl)glutathione (two major intracelluar thiols are used, glutathione and trypanothione) [Sukdeo 2008]; methylglyoxal + trypanothione -> S,S'-bis((R)-lactoyl)trypanothione (two major intracelluar thiols are used, glutathione and trypanothione, preferentially utilizes the hemithioacetal formed between methylglyoxal and trypanothione as the substrate) [Sukdeo 2008]; trypanothione + methylglyoxal -> S,S'-bis((R)-lactoyl)trypanothione (cell lysate, pH 7.0, 25°C; product: the formation is measured by monitoring at 240 nm) [Greig 2009]; trypanothione + methylglyoxal -> 5,5'-bi((R)-lactoyl)trypanothione (high specificity of the kinetoplastid Glo1 isoform for its trypanothione, i.e. N1,N8-bis(glutathionyl)spermidine, substrate as compared with glutathione) [Deponte 2014]; trypanothione + methylglyoxal -> 5,5'-bi((R)-lactoyl)trypanothione (the reverse reaction from the hemithioacetate intermediate proceeds non-enzymatically) [Honek 2014]
Metals and ions in Leishmania major: Co2+ (reactivation of the apoenzyme) [Vickers 2004]; Mn2+ (reactivation of the apoenzyme) [Vickers 2004]; no activity with Zn2+ [Vickers 2004]; Ni2+ (reactivation of the apoenzyme, largest recovery in activity) [Vickers 2004]; Ni2+ [Ariza 2006]; inactive with Zn2+ [Sukdeo 2008]; Ni2+ (required) [Deponte 2014]; no Zn2+ -activation [Honek 2014]; Ni2+ (activates, Ni2+ -activation class, only one Ni2+ is needed for full enzyme activation) [Honek 2014]
Inhibitors (-) in Leishmania major: not inhibitory: S-methyl-glutathione, S-propyl-glutathione, S-butyl-glutathione, S-hexyl-glutathione, S-octyl-glutathione at 1 mM, S-p-nitrobenzyl-glutathione and S-p-bromobenzyl-glutathione at 250 microM [Vickers 2004]; S-2,4-dinitrophenylglutathione [Ariza 2006]; S-2,4-dinitrophenylglutathionylspermidine [Ariza 2006]; S-4-bromobenzylglutathione [Ariza 2006]; S-4-bromobenzylglutathionylspermidine (linear competitive inhibitor) [Ariza 2006]; inactive with Zn2+ [Sukdeo 2008]; Ni2+ (activates) [Sukdeo 2008]
Ki in Leishmania major: 0.000536 mM for S-4-bromobenzylglutathionylspermidine [Ariza 2006]; 0.5 mM for S-2,4-dinitrophenylglutathione [Ariza 2006]; 0.5 mM for S-4-bromobenzylglutathione [Ariza 2006]; 0.669 mM for S-2,4-dinitrophenylglutathionylspermidine [Ariza 2006]
KM in Leishmania major: for S-mandoylglutathione (more than 0.08, purified enzyme, pH 7.0, 27°C) [Vickers 2004]; for (R)-S-lactoylglutathione (more than 1.9, purified enzyme, pH 7.0, 27°C) [Vickers 2004]; 0.032 mM for S-D-lactoyltrypanothione (purified enzyme, pH 7.0, 27°C) [Vickers 2004]; 0.051 mM for S-mandoyltrypanothione (purified enzyme, pH 7.0, 27°C) [Vickers 2004]; 0.064 mM for N-[3-[(4-aminobutyl)amino]propyl]-L-gamma-glutamyl-L-cysteinylglycine [Ariza 2006]; 0.071 mM for trypanothione [Ariza 2006]; 0.3 mM for glutathione isopropyl ester [Ariza 2006]; 0.7 mM for glutathione ethyl ester [Ariza 2006]; 1.9 mM for glutathione [Ariza 2006]
kcat in Leishmania major: 1070 s-1 for trypanothione [Ariza 2006]; 1170 s-1 for glutathione isopropyl ester [Ariza 2006]; 1590 s-1 for N-[3-[(4-aminobutyl)amino]propyl]-L-gamma-glutamyl-L-cysteinylglycine [Ariza 2006]
Specific activity in Leishmania major: 40 nmol/min/mg Leishmania major extract, trypanothione, pH 7.0, 27°C. Below 5 nmol/min/mg Leishmania major extract, pH 7.0, 27°C [Vickers 2004]; 0.085 µmol/min/mg (whole cell lysate, pH 7.0, 25°C) [Greig 2009]
Function in Leishmania major: evolution (evolutionary early prokaryotic gene transfer. The enzyme of kinetoplastid parasites has highly altered substrate-binding site due to the usage of trypanothione instead of glutathione. Trypanothione is entropically favoured in comparison with the formation of glutathione disulfide. In addition, trypanothione is more reactive because of a significantly lower thiol pKa value of 7.4, has an overall positive instead of negative charge and is much bulkier than GSH. Because of the spermidine moiety, the substrate-binding sites are partially neutral or negatively (instead of positively) charged, and the binding sites of kinetoplastid glyoxalases are much wider to accommodate the additional spermidine and second glutathione moiety) [Deponte 2014]; metabolism (the enzyme acts in a glyoxalase detoxification system with glyoxalase 2 and trypanothione) [Deponte 2014]
Localisation in Leishmania major: the enzyme does not localize to glycosomes and has no peroxisome-targeting signal [Deponte 2014]
Source tissue in Leishmania major: promastigote [Greig 2009]
Subunits in Leishmania major: dimer (2 * 16607, mass spectrometry) [Vickers 2004]
Molecular weight in Leishmania major: 16607 Da (2 * 16607, mass spectrometry) [Vickers 2004]; 38700 Da (gel filtration) [Vickers 2004]; 16000 Da (Western blot analysis of whole cell lysate, equivalent to the predicted molecular mass) [Greig 2009]
pI in Leishmania major: 4.9 (chromatofocusing) [Vickers 2004]
Crystal structure in Leishmania major: 2.0 A resolution [Ariza 2005]; to 2.0 A resolution, three protein dimers per asymmetric unit in spacegroup P21212, structural differences from both Escherichia coli GLO1 and human GLO1, loop between strands beta6 and beta7 is shortened, 15-residue C-terminal helix is not present in Escherichia coli GLO1, although a helix is observed at the C-terminus of human GLO1, it is in a different orientation and 10 residues shorter [Ariza 2006]
Cloning in Leishmania major: expression in Escherichia coli [Vickers 2004]
Application in Leishmania major: drug development (mutually exclusive substrate specificities and substantial differences between the active sites of the Leishmania major and human GLO1 enzymes indicate that selective inhibition of LmGLO1 may be possible) [Ariza 2006]
Names used in Leishmania major: Glo1 [Ariza 2005, Vickers 2004, Ariza 2006, Greig 2009, Deponte 2014, Honek 2014]; glyoxalase I [Ariza 2006, Greig 2009, Deponte 2014, Honek 2014]; GLXI [Sukdeo 2008, Honek 2014]; GloA [Honek 2014]; S-D-lactoylglutathione methylglyoxal lyase (isomerizing) [Honek 2014]

Protein in Trypanosoma cruzi: studied in [Greig 2006, Sukdeo 2008, Greig 2009, Deponte 2014, Honek 2014]
Reaction and mechanism in Trypanosoma cruzi: (R)-S-lactoylglutathione = glutathione + 2-oxopropanal (comparative study of methylgloxal metabolism in trypanosomatids: Trypanosoma brucei, Trypanosoma cruzi und Leishmania major. Trypanosoma brucei lacks GLO1 activity. Overexpression of GLO1 from Trypanosoma cruzi in Trypanosoma brucei results in restoration of the glyoxalase system resulting in an increased resistance to methylglyoxal and increased conversion of methylglyoxal to D-lactate, demonstratong that glyoxalase II (GLO2, EC 3.1.2.6) is functional in vivo) [Greig 2009]
Natural substrates and products in Trypanosoma cruzi: trypanothione + methylglyoxal -> 5,5'-bi((R)-lactoyl)trypanothione [Deponte 2014]; trypanothione + methylglyoxal -> S,S'-bis((R)-lactoyl)trypanothione [Honek 2014]
Substrates and products in Trypanosoma cruzi: glutathione + methylglyoxal -> S-D-lactoylglutathione [Greig 2006]; glutathione + phenylglyoxal -> S-mandoylglutathione [Greig 2006]; glutathionylspermidine + methylglyoxal -> ? (most efficient substrate) [Greig 2006]; glutathionylspermidine + phenylglyoxal -> ? [Greig 2006]; trypanothione + methylglyoxal -> S,S'-bis((R)-lactoyl)trypanothione [Greig 2006]; trypanothione + phenylglyoxal -> S-mandoyltrypanothione [Greig 2006]; methylglyoxal + glutathione -> S-((R)-lactoyl)glutathione (two major intracelluar thiols are used, glutathione and trypanothione) [Sukdeo 2008]; methylglyoxal + trypanothione -> S,S'-bis((R)-lactoyl)trypanothione (two major intracelluar thiols are used, glutathione and trypanothione) [Sukdeo 2008]; trypanothione + methylglyoxal -> S,S'-bis((R)-lactoyl)trypanothione (cell lysate of the recombinant protein, esxpression of GLO1 from Trypanosomas cruzi in Trypanosomas brucei which lacks GLO1 activity, pH 7.0, 25°C; product: the product formation is measured by monitoring at 240 nm) [Greig 2009]; trypanothione + methylglyoxal -> 5,5'-bi((R)-lactoyl)trypanothione (high specificity of the kinetoplastid Glo1 isoform for its trypanothione, i.e. N1,N8-bis(glutathionyl)spermidine, substrate as compared with glutathione) [Deponte 2014]; trypanothione + methylglyoxal -> S,S'-bis((R)-lactoyl)trypanothione (the reverse reaction from the hemithioacetate intermediate proceeds non-enzymatically) [Honek 2014]
Metals and ions in Trypanosoma cruzi: Co2+ (only marginally less effective than nickel) [Greig 2006]; Mn2+ [Greig 2006]; Ni2+ (most effective) [Greig 2006]; Zn2+ [Greig 2006]; Co2+ (major activation by Ni2+ and Co2+ but also exhibits some measureable activation by Zn2+) [Sukdeo 2008]; Ni2+ (major activation by Ni2+ and Co2+ but also exhibits some measureable activation by Zn2+) [Sukdeo 2008]; Zn2+ (major activation by Ni2+ and Co2+ but also exhibits some measureable activation by Zn2+) [Sukdeo 2008]; Ni2+ (required) [Deponte 2014]; Ni2+ (Ni2+-activating class) [Honek 2014]
Inhibitors (-) in Trypanosoma cruzi: S-4-bromobenzylglutathione is inactive as inhibitor [Greig 2006]; S-4-bromobenzylglutathionylspermidine (potent linear competitive inhibitor, selectively inhibits trypanosomatid GLO1 activity) [Greig 2006]; S-4-bromobenzylglutathionylspermidine [Deponte 2014]
Ki in Trypanosoma cruzi: 0.0054 mM for S-4-bromobenzylglutathionylspermidine [Greig 2006]; 0.005 mM for S-4-bromobenzylglutathionylspermidine (pH and temperature not specified in the publication) [Deponte 2014]
KM in Trypanosoma cruzi: 0.008 mM for glutathionylspermidine (with methylglyoxal) [Greig 2006]; 0.014 mM for glutathionylspermidine (with phenylglyoxal) [Greig 2006]; 0.109 mM for trypanothione (with methylglyoxal) [Greig 2006]; 0.207 mM for trypanothione (with phenylglyoxal) [Greig 2006]; 1.8 mM for glutathione (with methylglyoxal) [Greig 2006]; 1.8 mM for glutathione (with phenylglyoxal) [Greig 2006]
kcat in Trypanosoma cruzi: 105 s-1 for glutathionylspermidine (with phenylglyoxal) [Greig 2006]; 161 s-1 for glutathionylspermidine (with methylglyoxal) [Greig 2006]; 265 s-1 for trypanothione (with phenylglyoxal) [Greig 2006]; 363 s-1 for trypanothione (with methylglyoxal) [Greig 2006]
Specific activity in Trypanosoma cruzi: 0.023 µmol/min/mg (recombinant protein, expressed in Trypanosoma brucei which lacks GLO1 activity, procyclic form, pH 7.0, 25°C) [Greig 2009]; 0.038 µmol/min/mg (recombinant protein, expressed in Trypanosoma brucei which lacks GLO1 activity, bloodstream form, pH 7.0, 25°C) [Greig 2009]; 0.042 µmol/min/mg (whole cell lysate, pH 7.0, 25°C) [Greig 2009]
Function in Trypanosoma cruzi: evolution (evolutionary early prokaryotic gene transfer. The enzyme of kinetoplastid parasites has highly altered substrate-binding site due to the usage of trypanothione instead of glutathione. Trypanothione is entropically favoured in comparison with the formation of glutathione disulfide. In addition, trypanothione is more reactive because of a significantly lower thiol pKa value of 7.4, has an overall positive instead of negative charge and is much bulkier than GSH. Because of the spermidine moiety, the substrate-binding sites are partially neutral or negatively (instead of positively) charged, and the binding sites of kinetoplastid glyoxalases are much wider to accommodate the additional spermidine and second glutathione moiety) [Deponte 2014]; metabolism (the enzyme acts in a glyoxalase detoxification system with glyoxalase 2 and trypanothione) [Deponte 2014]
Localisation in Trypanosoma cruzi: cytosol [Greig 2006]; mitochondrion [Greig 2006]; cytosol (the enzyme is dual-targeted) [Deponte 2014]; mitochondrion (the enzyme is dual-targeted) [Deponte 2014]
Source tissue in Trypanosoma cruzi: epimastigote [Greig 2006, Greig 2009]; in the bloodstream and procyclic form of the recombinant protein of Trpypanosomas brucei, overexpressed with GLO1 of Trypanosomas cruzi [Greig 2009]
Subunits in Trypanosoma cruzi: dimer (x * 17000, SDS-PAGE or Western blot analysis, x * 16647, predicted, x * 16650, MALDI-TOF-MS analysis) [Greig 2006]
Molecular weight in Trypanosoma cruzi: 16647 Da (x * 17000, SDS-PAGE or Western blot analysis, x * 16647, predicted, x * 16650, MALDI-TOF-MS analysis) [Greig 2006]; 16650 Da (x * 17000, SDS-PAGE or Western blot analysis, x * 16647, predicted, x * 16650, MALDI-TOF-MS analysis) [Greig 2006]; 17000 Da (x * 17000, SDS-PAGE or Western blot analysis, x * 16647, predicted, x * 16650, MALDI-TOF-MS analysis) [Greig 2006]; 31300 Da (size exclusion chromatography and analytical ultracentrifugation) [Greig 2006]; 16000 Da (Western blot analysis of whole cell lysate, equivalent to the predicted molecular mass. Recombinant protein containing a tetracycline-inducible pLew100-TcGLO1 construct, expression of GLO1 of Trypanosoma cruzi in Trypanosoma brucei, Western blot analysis) [Greig 2009]
pH optimum in Trypanosoma cruzi: 7 [Greig 2006]; 7 (assay at) [Greig 2009]
Temperature optimum in Trypanosoma cruzi: 25 °C (assay at) [Greig 2009]
Cloning in Trypanosoma cruzi: pET15b-GLO1 construct expressed in Escherichia coli BL21(DE3)pLysS cells [Greig 2006]; Trypanosoma brucei lacks GLO1 activity. GLO1 of Trypanosoma cruzi is overexpressed in Trypanosoma brucei in the procyclic and the bloodstream form to complete the glyoxalase system, resulting in an increased resistance to methylglyoxal and increased conversion of methylglyoxal to D-lactate, demonstrating that glyoxalase II (GLO2, EC 3.1.2.6) is functional in vivo [Greig 2009]
Purification in Trypanosoma cruzi: to homogeneity via nickel affinity and anion exchange chromatography [Greig 2006]
Application in Trypanosoma cruzi: medicine (high degree of similarity between the trypanosomatid and bacterial GLO1 proteins, contrasting substrate specificities of human and trypanosomatid glyoxalase enzymes suggest that the glyoxalase system may be an attractive target for anti-trypanosomal chemotherapy) [Greig 2006]
Names used in Trypanosoma cruzi: Glo1 [Greig 2006, Greig 2009, Deponte 2014, Honek 2014]; glyoxalase I [Greig 2006, Greig 2009, Deponte 2014, Honek 2014]; GLXI [Sukdeo 2008, Honek 2014]; GloA [Honek 2014]; S-D-lactoylglutathione methylglyoxal lyase (isomerizing) [Honek 2014]

References:
[vander Jagt 1989] vander Jagt, D.L. The glyoxalase system (1989), Coenzymes and cofactors, Glutathione, Chem. Biochem. Med. Aspects Pt. A (Dolphin D, Poulson R, Avromonic O, eds. ) John Wiley & Sons, New York, 3, 597-641.
[Deswal 1998] Deswal, R.; Sopory, S.K. Biochemical and immunochemical characterization of Brassica juncea glyoxalase I (1998), Phytochemistry, 49, 2245-2253.
[Clugston 1998] Clugston, S.L.; Barnard, J.F.J.; Kinach, R.; Miedema, D.; Ruman, R.; Daub, E.; Honek, J.F. Overproduction and characterization of a dimeric non-zinc glyoxalase I from Escherichia coli: evidence for optimal activation by nickel ions (1998), Biochemistry, 37, 8754-8763.
[Creighton 2001] Creighton, D.J.; Hamilton, D.S. Brief history of glyoxalase I and what we have learned about metal ion-dependent, enzyme-catalyzed isomerizations (2001), Arch. Biochem. Biophys., 387, 1-10.
[Clugston 2004] Clugston, S.L.; Yajima, R.; Honek, J.F. Investigation of metal binding and activation of Escherichia coli glyoxalase I: kinetic, thermodynamic and mutagenesis studies (2004), Biochem. J., 377, 309-316.
[He 2000] He, M.M.; Clugston, S.L.; Honek, J.F.; Matthews, B.W. Determination of the Structure of Escherichia coli Glyoxalase I Suggests a Structural Basis for Differential Metal Activation (2000), Biochemistry, 39, 8719-8727.
[Iozef 2003] Iozef, R.; Rahlfs, S.; Chang, T.; Schirmer, H.; Becker, K. Glyoxalase I of the malarial parasite Plasmodium falciparum: evidence for subunit fusion (2003), FEBS Lett., 554, 284-288.
[Ariza 2005] Ariza, A.; Vickers, T.J.; Greig, N.; Fairlamb, A.H.; Bond, C.S. Crystallization and preliminary x-ray analysis of Leishmania major glyoxalase I (2005), Acta Crystallogr. Sect. F, F61, 769-772.
[Akoachere 2005] Akoachere, M.; Iozef, R.; Rahlfs, S.; Deponte, M.; Mannervik, B.; Creighton, D.J.; Schirmer, H.; Becker, K. Characterization of the glyoxalases of the malarial parasite Plasmodium falciparum and comparison with their human counterparts (2005), Biol. Chem., 386, 41-52.
[Vickers 2004] Vickers, T.J.; Greig, N.; Fairlamb, A.H. A trypanothione-dependent glyoxalase I with a prokaryotic ancestry in Leishmania major (2004), Proc. Natl. Acad. Sci. USA, 101, 13186-13191.
[Greig 2006] Greig, N.; Wyllie, S.; Vickers, T.J.; Fairlamb, A.H. Trypanothione-dependent glyoxalase I in Trypanosoma cruzi (2006), Biochem. J., 400, 217-223.
[Deponte 2007] Deponte, M.; Sturm, N.; Mittler, S.; Harner, M.; Mack, H.; Becker, K. Allosteric coupling of two different functional active sites in monomeric Plasmodium falciparum glyoxalase I (2007), J. Biol. Chem., 282, 28419-28430.
[Ariza 2006] Ariza, A.; Vickers, T.J.; Greig, N.; Armour, K.A.; Dixon, M.J.; Eggleston, I.M.; Fairlamb, A.H.; Bond, C.S. Specificity of the trypanothione-dependent Leishmania major glyoxalase I: structure and biochemical comparison with the human enzyme (2006), Mol. Microbiol., 59, 1239-1248.
[Su 2008] Su, Z.; Sukdeo, N.; Honek, J.F. 15N-1H HSQC NMR evidence for distinct specificity of two active sites in Escherichia coli glyoxalase I (2008), Biochemistry, 47, 13232-13241.
[Sukdeo 2008] Sukdeo, N.; Honek, J.F. Microbial glyoxalase enzymes: metalloenzymes controlling cellular levels of methylglyoxal (2008), Drug Metabol. Drug Interact., 23, 29-50.
[Greig 2009] Greig, N.; Wyllie, S.; Patterson, S.; Fairlamb, A.H. A comparative study of methylglyoxal metabolism in trypanosomatids (2009), FEBS J., 276, 376-386.
[Urscher 2010] Urscher, M.; Przyborski, J.M.; Imoto, M.; Deponte, M. Distinct subcellular localization in the cytosol and apicoplast, unexpected dimerization and inhibition of Plasmodium falciparum glyoxalases (2010), Mol. Microbiol., 76, 92-103.
[Deponte 2014] Deponte, M. Glyoxalase diversity in parasitic protists (2014), Biochem. Soc. Trans., 42, 473-478.
[Honek 2014] Honek, J.F. Bacterial glyoxalase I enzymes: structural and biochemical investigations (2014), Biochem. Soc. Trans., 42, 479-484.